Curated chemical-gene interactions, Comparative Toxicogenomics Database
Organism: organism not stated

The compound binds to protein:
- ABCB1 (PMID 10783826)

Effects on cell and tissue processes:
- GCG protein inhibits the reaction [the compound results in decreased regulation of blood pressure], in Cardiovascular System (PMID 7004797)
- the compound results in decreased regulation of blood pressure, in Cardiovascular System (PMID 1350235, 2867049, 2908732)
- the compound results in decreased regulation of heart rate, in Heart (PMID 2867049, 2908732)
- the compound results in increased vasodilation, in Blood Vessels (PMID 3154919)

Compound: Labetalol (MeSH D007741)
